Curated chemical-gene interactions, Comparative Toxicogenomics Database
Organism: Azumapecten farreri

Effects on cell and tissue processes:
- [sodium arsenate affects fatty acid metabolic process] which results in increased abundance of the compound, in Gills (PMID 36459772)
- [sodium arsenite affects icosanoid metabolic process] which results in increased abundance of the compound, in Gills (PMID 36459772)

Compound: Eicosapentaenoic Acid (MeSH D015118)
